MNXR198369: reaction in the MetaNetX namespace

Reaction: 5,6-diaminouracil + alpha-D-ribofuranose 5-phosphate = 5-amino-6-(5-phospho-D-ribosylamino)uracil + 2 H(+) + H2O
Mass and charge balanced.
Compounds:
- 5,6-diaminouracil (MNXM1363674; chebi:46252), C4H6N4O2, charge 0, SMILES NC1=C(N)C(=O)NC(=O)N1
- alpha-D-ribofuranose 5-phosphate (MNXM1363910; chebi:18189), C5H11O8P, charge 0, SMILES O=P(O)(O)OC[C@H]1O[C@H](O)[C@H](O)[C@@H]1O
- 5-amino-6-(5-phospho-D-ribosylamino)uracil (MNXM1368394; chebi:58453), C9H13N4O9P, charge -2, SMILES NC1=C(N[C@@H]2O[C@H](COP(=O)([O-])[O-])[C@@H](O)[C@H]2O)NC(=O)NC1=O
- H(+) (MNXM1; mnx:PROTON), H, charge 1, SMILES [H+]
- H2O (WATER; mnx:WATER), H2O, charge 0, SMILES [H]O[H]

The same reaction in each source database:
- MetaCyc RXN-19407: 5-amino-6-(5-phospho-D-ribosylamino)uracil + H2O => 5,6-diaminouracil + D-ribofuranose 5-phosphate
- Rhea 55020: 5-amino-6-(5-phospho-D-ribosylamino)uracil + H2O = 5,6-diaminouracil + D-ribose 5-phosphate
